# pentalenolactone-reduced-ferredoxin:oxygen oxidoreductase (pentalenolactone forming)
KEGG reaction R10162

[Equation]
Pentalenolactone F + Oxygen + 2 Reduced ferredoxin + 2 H+ <=> Pentalenolactone + 2 Oxidized ferredoxin + 2 H2O

[Compounds]
H2O (C00001, H2O)
Oxygen (C00007, O2)
H+ (C00080, H)
Reduced ferredoxin (C00138)
Oxidized ferredoxin (C00139)
Pentalenolactone F (C20397, C15H18O5)
Pentalenolactone (C20407, C15H16O5)

[Substrate-product pairs]
Pentalenolactone F / Pentalenolactone (RC03132)

[Pathways]
Biosynthesis of various antibiotics (map00998)
Metabolic pathways (map01100)
Biosynthesis of secondary metabolites (map01110)

[Modules]
Pentalenolactone biosynthesis, farnesyl-PP => pentalenolactone (M00819)

[Enzymes]
1.3.7.11 2,3-bis-O-geranylgeranyl-sn-glycero-phospholipid reductase (EC 1.14.19.8)

[Orthologs]
pentalenolactone synthase (penM, pntM, K17476)

[Cross-references]
RHEA: 34578
